RHEA:66044: 2-oxobutanoate + L-kynurenine = (2S)-2-aminobutanoate + kynurenate + H2O

Left side:
- 2-oxobutanoate: CHEBI:16763; formula C4H5O3, charge -1; SMILES CCC(=O)C(=O)[O-]
- L-kynurenine [L-kynurenine zwitterion]: CHEBI:57959; formula C10H12N2O3, charge 0; SMILES Nc1ccccc1C(=O)C[C@H]([NH3+])C(=O)[O-]
Right side:
- (2S)-2-aminobutanoate [L-α-aminobutyrate zwitterion]: CHEBI:74359; formula C4H9NO2, charge 0; SMILES CC[C@H]([NH3+])C(=O)[O-]
- kynurenate: CHEBI:58454; formula C10H6NO3, charge -1; SMILES O=C([O-])c1cc(O)c2ccccc2n1
- H2O [water]: CHEBI:15377; formula H2O, charge 0; SMILES O
Reaction SMILES (left to right): CCC(=O)C(=O)[O-].NC1=CC=CC=C1C(=O)C[C@H]([NH3+])C(=O)[O-]>>CC[C@H]([NH3+])C(=O)[O-].O=C([O-])C1=NC2=C(C=CC=C2)C(O)=C1.[H]O[H]
Status: approved, chemically balanced.
Comment: Mutli-step reaction: RHEA:66048 + RHEA:42452

Enzymes curated in Swiss-Prot (5 proteins, 5 organisms):
- Aedes aegypti (Yellowfever mosquito) (Culex aegypti): KAT, Kynurenine aminotransferase (Q17CS8; experimental; PMID:15556614)
- Rattus norvegicus (Rat): Aadat, Kynurenine/alpha-aminoadipate aminotransferase, mitochondrial (Q64602; physiological direction left-to-right; experimental; PMID:7493966)
- Bos taurus (Bovine): AADAT, Kynurenine/alpha-aminoadipate aminotransferase, mitochondrial (Q5E9N4; physiological direction left-to-right; by similarity)
- Homo sapiens (Human): AADAT, Kynurenine/alpha-aminoadipate aminotransferase, mitochondrial (Q8N5Z0; physiological direction left-to-right; by similarity)
- Mus musculus (Mouse): Aadat, Kynurenine/alpha-aminoadipate aminotransferase, mitochondrial (Q9WVM8; physiological direction left-to-right; by similarity)

Literature: PMID:7493966, PMID:15556614
